Reaction: Triacylglycerol (MNXM732989) + H2O (WATER) = Diacylglycerol (MNXM738569) + Carboxylate (MNXM739615)
Not balanced or not checked.
Compounds:
- Triacylglycerol (MNXM732989; keggC:C00422), C6H5O6*3, charge 0, SMILES [*]C(=O)OCC(COC([*])=O)OC([*])=O
- H2O (WATER; mnx:WATER), H2O, charge 0, SMILES [H]O[H]
- Diacylglycerol (MNXM738569; keggC:C00165), C5H6O5*2, charge 0, SMILES [*]C(=O)OCC(CO)OC([*])=O
- Carboxylate (MNXM739615; keggC:C00060), CO2*, charge -1, SMILES [*]C(=O)[O-]

The same reaction in each source database:
- KEGG: Triacylglycerol + H2O <=> Diacylglycerol + Carboxylate

Names: triacylglycerol acylhydrolase; triacylglycerol lipase; lipoprotein lipase; hormone-sensitive lipase
EC numbers: 3.1.1.3 (triacylglycerol lipase); 3.1.1.34 (lipoprotein lipase); 3.1.1.79 (hormone-sensitive lipase)
Source identifiers: KEGG R01369
MetaNetX MNXR147279
